MNXR166956: reaction in the MetaNetX namespace

Reaction: H(+) + NADPH + 1-deoxy-3-dehydrosphinganine = NADP(+) + 1-deoxysphinganine
Mass and charge balanced.
Compounds:
- H(+) (MNXM1; mnx:PROTON), H, charge 1, SMILES [H+]
- NADPH (MNXM738702; chebi:57783), C21H26N7O17P3, charge -4, SMILES NC(=O)C1=CN([C@@H]2O[C@H](COP(=O)([O-])OP(=O)([O-])OC[C@H]3O[C@@H](N4C=NC5=C4N=CN=C5N)[C@H](OP(=O)([O-])[O-])[C@@H]3O)[C@@H](O)[C@H]2O)C=CC1
- 1-deoxy-3-dehydrosphinganine (MNXM97094; chebi:68828), C18H38NO, charge 1, SMILES CCCCCCCCCCCCCCCC(=O)[C@H](C)[NH3+]
- NADP(+) (MNXM5; chebi:58349), C21H25N7O17P3, charge -3, SMILES NC(=O)C1=CC=C[N+]([C@@H]2O[C@H](COP(=O)([O-])OP(=O)([O-])OC[C@H]3O[C@@H](N4C=NC5=C4N=CN=C5N)[C@H](OP(=O)([O-])[O-])[C@@H]3O)[C@@H](O)[C@H]2O)=C1
- 1-deoxysphinganine (MNXM82639; chebi:67109), C18H40NO, charge 1, SMILES CCCCCCCCCCCCCCC[C@@H](O)[C@H](C)[NH3+]

The same reaction in each source database:
- Rhea 34251: 1-deoxysphinganine + NADP(+) = 1-deoxy-3-dehydrosphinganine + NADPH + H(+)
